MNXR137264: Protoporphyrinogen oxidase

Reaction: Protoporphyrin (MNXM1364477) [side 1] = protoporphyrinogen IX (MNXM351) [side 1] + O2 (MNXM735438) [side 2]
Not balanced or not checked. Transport between compartments.
Compounds:
- Protoporphyrin (MNXM1364477; seedM:cpd01476), C34H32N4O4, charge -2, SMILES C=CC1=C2/C=C3NC(=C\C4=N/C(=C\C5=N/C(=C\C(=C1C)N2)C(C)=C5CCC(=O)[O-])C(CCC(=O)[O-])=C4C)\C(C=C)=C\3C
- protoporphyrinogen IX (MNXM351; chebi:57307), C34H38N4O4, charge -2, SMILES C=CC1=C2CC3=C(C)C(C=C)=C(CC4=C(C)C(CCC(=O)[O-])=C(CC5=C(CCC(=O)[O-])C(C)=C(CC(=C1C)N2)N5)N4)N3
- O2 (MNXM735438; chebi:15379), O2, charge 0, SMILES O=O

The same reaction in each source database:
- ModelSEED rxn12989 (Protoporphyrinogen oxidase; HEM14): O2 [inside] + ProtoporphyrinogenIX [outside] = Protoporphyrin [outside]
